MNXR192705: reaction in the MetaNetX namespace

Reaction: 5,7-Diacetamido-3,5,7,9-tetradeoxy-L-glycero-D-galacto-non-2-ulosonic acid (MNXM1130088) + phosphate (MNXM9) = 2,4-Diacetamido-2,4,6-trideoxy-beta-L-gulose (MNXM164082) + H(+) (MNXM1) + phosphoenolpyruvate (MNXM73) + H2O (WATER)
Mass and charge balanced.
Compounds:
- 5,7-Diacetamido-3,5,7,9-tetradeoxy-L-glycero-D-galacto-non-2-ulosonic acid (MNXM1130088; keggC:C22255), C13H22N2O8, charge 0, SMILES CC(=O)N[C@@H]([C@@H]1O[C@](O)(C(=O)O)C[C@H](O)[C@H]1NC(C)=O)[C@H](C)O
- phosphate (MNXM9; chebi:43474), HO4P, charge -2, SMILES [H]OP(=O)([O-])[O-]
- 2,4-Diacetamido-2,4,6-trideoxy-beta-L-gulose (MNXM164082; keggC:C22254), C10H18N2O5, charge 0, SMILES CC(=O)N[C@H]1[C@H](O)[C@H](NC(C)=O)[C@@H](O)O[C@H]1C
- H(+) (MNXM1; mnx:PROTON), H, charge 1, SMILES [H+]
- phosphoenolpyruvate (MNXM73; chebi:58702), C3H2O6P, charge -3, SMILES C=C(OP(=O)([O-])[O-])C(=O)[O-]
- H2O (WATER; mnx:WATER), H2O, charge 0, SMILES [H]O[H]
EC numbers: 2.5.1.-

The same reaction in each source database:
- KEGG R12565: 2,4-Diacetamido-2,4,6-trideoxy-beta-L-gulose + Phosphoenolpyruvate + H2O <=> 5,7-Diacetamido-3,5,7,9-tetradeoxy-L-glycero-D-galacto-non-2-ulosonic acid + Orthophosphate
